EC 2.3.2.2: gamma-glutamyltransferase (BRENDA) (part 5 of 15)
Reaction: a (5-L-glutamyl)-peptide + an amino acid = a peptide + a 5-L-glutamyl amino acid

Protein in Rattus norvegicus: studied in [Kimm 1986, Frielle 1982, Tsuchida 1979, Bernström 1982, Allison 1985, Tate 1985, Shaw 1983a, Cook 1985, Tate 1977, Brouillet 1994, Roux 1994, Keren 1998, Castonguay 2002, Castonguay 2003, Lherbet 2004a, Keillor 2004, Lherbet 2004b, Lorenc-Koci 2005, Mares 2005, Kinlough 2005, Kaiser 2006, Pandur 2007, Grillo 2008, Becerra-Torres 2009, Wainford 2008]; studied in [Nishihara 2016]; male, Donryu [Taniguchi 1974]; multiparous rats [Jaken 1979]; Wistar [Ding 1980, Horiuchi 1980, Takahashi 1982]; male, Sprague-Dawley [Ding 1981, Sachdev 1983, Ingbar 1995]; Wistar, female [Tarachand 1984, Dvorakova 1996]; streptozotocin-induced diabetic, female and male [Cornwell 2001]; Ggt1 (P07314) (Sprague-Dawley rats, female) [Kaufmann 2008]
Reaction and mechanism in Rattus norvegicus: a (5-L-glutamyl)-peptide + an amino acid = a peptide + a 5-L-glutamyl amino acid (structure) [Horiuchi 1980, Tate 1985]; a (5-L-glutamyl)-peptide + an amino acid = a peptide + a 5-L-glutamyl amino acid (active site on small subunit) [Horiuchi 1980, Sachdev 1983, Shaw 1983a]; a (5-L-glutamyl)-peptide + an amino acid = a peptide + a 5-L-glutamyl amino acid (mechanism) [Bernström 1982, Allison 1985, Tate 1985]; a (5-L-glutamyl)-peptide + an amino acid = a peptide + a 5-L-glutamyl amino acid (kinetic study) [Bernström 1982, Allison 1985, Dvorakova 1996, Keren 1998, Cornwell 2001]; a (5-L-glutamyl)-peptide + an amino acid = a peptide + a 5-L-glutamyl amino acid (active site) [Castonguay 2002]; a (5-L-glutamyl)-peptide + an amino acid = a peptide + a 5-L-glutamyl amino acid (almost the entire glutamyl moiety is necessary for recognition in the binding site of the donor substrate) [Castonguay 2002]
Natural substrates and products in Rattus norvegicus: (5-L-glutamyl)-peptide + acceptor + H+ -> peptide + 5-L-glutamyl amino acid (involved in amino acid transport systems, processing of mercapturic acids, and in pathways of metabolism of prostaglandins, estrogens and leukotrienes) [Allison 1985]; (5-L-glutamyl)-peptide + acceptor + H+ -> peptide + 5-L-glutamyl amino acid (concurrent reactions: autotranspeptidation with another donor molecule as acceptor, and hydrolase reaction with H2O as acceptor) [Allison 1985]; (5-L-glutamyl)-peptide + acceptor + H+ <=> peptide + 5-L-glutamyl amino acid (involved in amino acid transport systems, processing of mercapturic acids, and in pathways of metabolism of prostaglandins, estrogens and leukotrienes) [Tate 1985]; glutathione + an amino acid => L-cysteinylglycine + 5-L-glutamyl-amino acid (involved in 5-L-glutamyl cycle of glutathione metabolism) [Tate 1985]; glutathione + an amino acid => L-cysteinylglycine + 5-L-glutamyl-amino acid (initial step of glutathione degradation) [Tate 1985]; (5-L-glutamyl)-peptide + acceptor + H+ -> peptide + 5-L-glutamyl amino acid [Ingbar 1995, Cornwell 2001]; glutathione + an amino acid -> L-cysteinylglycine + a 5-L-glutamyl-amino acid (ectoenzyme protects the epithelial cells against oxidants by replenishing intracellular glutathione) [Ingbar 1995]; 5-D/L-glutamyl-phenylhydrazine + acceptor => phenylhydrazine + 5-L-glutamyl-acceptor (product: product is cytotoxic) [Keren 1998]; activity in induced diabetic rats is higher than in control rats and higher in male than in female rats [Cornwell 2001]; the enzyme is implicated in cellular detoxification, the biosynthesis of leukotrienes and control of the physiological concentration of glutathione. It also plays important roles in Parkinsons disease, diabetes, apoptosis inhibition and cancer drug resistance [Keillor 2004]; a (5-L-glutamyl)-peptide + an amino acid -> a peptide + a 5-L-glutamyl amino acid [Nishihara 2016]; in vivo expreriments in rat kidney, liver, heart, or brain. gamma-Glu-[1-13C]Gly is hyperpolarized using the TEMPOL nitroxyl radical (4-hydroxy-2,2,6,6-tetramethylpiperidine-N-oxyl), and the resulting 13C polarization at the time of injection is 9%, overview. A spectral peak corresponding to [1-13C]Gly is readily detected in the kidney [Nishihara 2016]
Substrates and products in Rattus norvegicus: (5-L-glutamyl)-peptide + acceptor + H+ -> peptide + 5-L-glutamyl amino acid [Kimm 1986, Frielle 1982, Tsuchida 1979, Jaken 1979, Ding 1980, Ding 1981, Sachdev 1983, Takahashi 1982, Tarachand 1984, Brouillet 1994, Roux 1994, Dvorakova 1996]; 5-L-glutamyl-4-nitroanilide + L-glutamine -> 4-nitroaniline + 5-L-glutamyl-L-glutamine (L-methionine and L-glutamine are best acceptors) [Kimm 1986]; 5-L-glutamyl-4-nitroanilide + L-methionine -> 4-nitroaniline + 5-L-glutamyl-L-methionine (L-methionine and glutamine are best acceptors) [Kimm 1986]; L-Glu-4-nitroanilide + glutathione -> 4-nitroaniline + 5-L-glutamyl-glutathione [Kimm 1986, Taniguchi 1974, Jaken 1979, Takahashi 1982, Tarachand 1984, Allison 1985, Tate 1985]; (5-L-glutamyl)-peptide + acceptor + H+ => peptide + 5-L-glutamyl amino acid (Glu-donor is 5-L-Glu-4-nitroanilide) [Taniguchi 1974]; glutathione + acceptor -> cysteinylglycine + 5-L-glutamyl-acceptor [Taniguchi 1974, Allison 1985, Shaw 1983a, Tate 1977]; 5-L-glutamyl-4-nitroanilide + citrulline -> 4-nitroaniline + 5-L-glutamyl-citrulline [Jaken 1979]; 5-L-glutamyl-4-nitroanilide + glycylglycine -> 4-nitroaniline + 5-L-glutamylglycylglycine (best acceptor) [Jaken 1979, Tarachand 1984, Shaw 1983a]; 5-L-glutamyl-4-nitroanilide + L-alanine -> 4-nitroaniline + 5-L-glutamyl-L-alanine [Jaken 1979, Tate 1977, Cornwell 2001]; 5-L-glutamyl-4-nitroanilide + L-arginine -> 4-nitroaniline + 5-L-glutamyl-L-arginine [Jaken 1979]; 5-L-glutamyl-4-nitroanilide + L-cystine -> 4-nitroaniline + 5-L-glutamyl-L-cystine [Jaken 1979, Tate 1985, Shaw 1983a, Cook 1985]; 5-L-glutamyl-4-nitroanilide + L-glutamate -> 4-nitroaniline + 5-L-glutamyl-L-glutamate [Jaken 1979, Tate 1977, Cornwell 2001]; 5-L-glutamyl-4-nitroanilide + L-glutamine -> 4-nitroaniline + 5-L-glutamyl-L-glutamine [Jaken 1979, Allison 1985, Cook 1985, Tate 1977, Cornwell 2001]; 5-L-glutamyl-4-nitroanilide + L-lysine -> 4-nitroaniline + 5-L-glutamyl-L-lysine [Jaken 1979]; 5-L-glutamyl-4-nitroanilide + L-methionine -> 4-nitroaniline + 5-L-glutamyl-L-methionine [Jaken 1979, Cook 1985, Tate 1977, Cornwell 2001]; 5-L-glutamyl-7-amido-4-methylcoumarin + glycylglycine -> 7-amino-4-methylcoumarin + 5-L-glutamyl-glycylglycine [Ding 1980, Ding 1981, Bernström 1982, Tate 1985, Cook 1985]; (5-L-glutamyl)-peptide + acceptor + H+ -> peptide + 5-L-glutamyl amino acid (donor: GSH S-substituted derivatives) [Horiuchi 1980, Shaw 1983a]; (5-L-glutamyl)-peptide + acceptor + H+ -> peptide + 5-L-glutamyl amino acid (Glu-donor is 5-L-Glu-4-nitroanilide) [Horiuchi 1980, Shaw 1983a, Tate 1977, Castonguay 2002]
Substrates and products in Rattus norvegicus: (5-L-glutamyl)-peptide + acceptor + H+ -> peptide + 5-L-glutamyl amino acid (Glu-donor is GSH) [Horiuchi 1980, Bernström 1982, Allison 1985, Shaw 1983a, Tate 1977]; 5-L-glutamyl-4-nitroanilide + glycylglycine -> 4-nitroaniline + 5-L-glutamylglycylglycine [Horiuchi 1980, Sachdev 1983, Takahashi 1982, Tate 1985, Tate 1977, Cornwell 2001, Lherbet 2004b]; 5-L-glutamyl-4-nitroanilide + 5-L-glutamyl-4-nitroanilide -> 5-L-glutamyl-5-L-glutamyl-4-nitroanilide + 4-nitroaniline [Takahashi 1982]; 5-L-glutamyl-4-nitroanilide + glycine -> 4-nitroaniline + 5-L-glutamyl-glycine (glutamyl transfer at 17.2%) [Tarachand 1984]; 5-L-glutamyl-4-nitroanilide + L-alanine -> 4-nitroaniline + 5-L-glutamyl-L-alanine (glutamyl transfer at 32% the rate of the reaction with glycylglycine) [Tarachand 1984]; 5-L-glutamyl-4-nitroanilide + L-arginine -> 4-nitroaniline + 5-L-glutamyl-L-arginine (glutamyl transfer at 30% the rate of the reaction with glycylglycine) [Tarachand 1984]; 5-L-glutamyl-4-nitroanilide + L-aspartate -> 4-nitroaniline + 5-L-glutamyl-L-aspartate (glutamyl transfer at 8.6% the rate of the reaction with glycylglycine) [Tarachand 1984]; 5-L-glutamyl-4-nitroanilide + L-glutamine -> 4-nitroaniline + 5-L-glutamyl-L-glutamine (glutamyl transfer at 43% the rate of the reaction with glycylglycine) [Tarachand 1984]; 5-L-glutamyl-4-nitroanilide + L-histidine -> 4-nitroaniline + 5-L-glutamyl-L-histidine (glutamyl transfer at 8.6% the rate of the reaction with glycylglycine) [Tarachand 1984]; 5-L-glutamyl-4-nitroanilide + L-hydroxyproline -> 4-nitroaniline + 5-L-glutamyl-L-hydroxyproline (glutamyl transfer at 17% the rate of the reaction with glycylglycine) [Tarachand 1984]; 5-L-glutamyl-4-nitroanilide + L-isoleucine -> 4-nitroaniline + 5-L-glutamyl-L-isoleucine (glutamyl transfer at 17% the rate of the reaction with glycylglycine) [Tarachand 1984]; 5-L-glutamyl-4-nitroanilide + L-leucine -> 4-nitroaniline + 5-L-glutamyl-L-leucine (glutamyl transfer at 20% the rate of the reaction with glycylglycine) [Tarachand 1984]; 5-L-glutamyl-4-nitroanilide + L-lysine -> 4-nitroaniline + 5-L-glutamyl-L-lysine (glutamyl transfer at 26% the rate of the reaction with glycylglycine) [Tarachand 1984]; 5-L-glutamyl-4-nitroanilide + L-methionine -> 4-nitroaniline + 5-L-glutamyl-L-methionine (glutamyl transfer at 39% the rate with glycylglycine) [Tarachand 1984]; 5-L-glutamyl-4-nitroanilide + L-phenylalanine -> 4-nitroaniline + 5-L-glutamyl-L-phenylalanine (glutamyl transfer at 26% the rate of the reaction with glycylglycine) [Tarachand 1984]
Substrates and products in Rattus norvegicus: 5-L-glutamyl-4-nitroanilide + L-serine -> 4-nitroaniline + 5-L-glutamyl-L-serine (glutamyl transfer at 28% the rate of the reaction with glycylglycine) [Tarachand 1984]; 5-L-glutamyl-4-nitroanilide + L-threonine -> 4-nitroaniline + 5-L-glutamyl-L-threonine (glutamyl transfer at 20% the rate of the reaction with glycylglycine) [Tarachand 1984]; 5-L-glutamyl-4-nitroanilide + L-valine -> 4-nitroaniline + 5-L-glutamyl-L-valine (glutamyl transfer at 20% the rate of the reaction with glycylglycine) [Tarachand 1984]; (5-L-glutamyl)-peptide + acceptor + H+ -> peptide + 5-L-glutamyl amino acid (donors: ophthalmic acid, poly-5-Glu-derivatives, L-5-Glu-7-amino-4-methylcoumarin) [Bernström 1982]; (5-L-glutamyl)-peptide + acceptor + H+ -> peptide + 5-L-glutamyl amino acid (donor: leukotriene C) [Bernström 1982]; (5-L-glutamyl)-peptide + acceptor + H+ -> peptide + 5-L-glutamyl amino acid (donor: glutathione disulfide) [Bernström 1982, Allison 1985, Tate 1985]; (5-L-glutamyl)-peptide + acceptor + H+ -> peptide + 5-L-glutamyl amino acid (donor: S-acetophenoneglutathione) [Bernström 1982, Tate 1977]; 5-L-glutamyl-4-nitroanilide + L-cystine -> 4-nitroaniline + 5-L-glutamyl-L-cystine (best acceptor) [Bernström 1982, Allison 1985]; glutathione + acceptor -> cysteinylglycine + 5-L-glutamyl-acceptor (best donor) [Bernström 1982]; leukotriene C4 + acceptor -> leukotriene D4 + glutamyl-acceptor (i.e. glutathione containing derivative of arachidonic acid, acceptors are H2O, amino acids or dipeptides) [Bernström 1982]; (5-L-glutamyl)-peptide + acceptor + H+ -> peptide + 5-L-glutamyl amino acid (stereospecificity) [Allison 1985]; (5-L-glutamyl)-peptide + acceptor + H+ -> peptide + 5-L-glutamyl amino acid (concurrent reaction: hydrolase reaction with H2O as acceptor) [Allison 1985]; (5-L-glutamyl)-peptide + acceptor + H+ -> peptide + 5-L-glutamyl amino acid (acceptors are amino acids or dipeptides) [Allison 1985, Shaw 1983a, Tate 1977]; (5-L-glutamyl)-peptide + acceptor + H+ -> peptide + 5-L-glutamyl amino acid (concurrent reaction: autotranspeptidation with another donor molecule as acceptor) [Allison 1985]; (5-L-glutamyl)-peptide + acceptor + H+ -> peptide + 5-L-glutamyl amino acid (imino acids are no substrates) [Allison 1985]; (5-L-glutamyl)-peptide + acceptor + H+ -> peptide + 5-L-glutamyl amino acid (acceptor specificity, overview) [Allison 1985, Tate 1985, Shaw 1983a, Cook 1985, Tate 1977]; 5-D-Glu-4-nitroanilide + an amino acid -> ? [Allison 1985]
Substrates and products in Rattus norvegicus: 5-D-glutamyl-4-nitroanilide + acceptor -> 4-nitroaniline + 5-D-glutamyl-acceptor [Allison 1985]; 5-L-glutamyl-4-nitroanilide + L-cysteinylglycine -> 4-nitroaniline + glutathione [Allison 1985]; a (5-L-glutamyl)-peptide + L-cysteinylglycine -> ? [Allison 1985]; glutathione + glutathione -> L-cysteinylglycine + 5-glutamyl-glutathione (autotranspeptidation) [Allison 1985]; glutathione + L-cysteinylglycine -> L-cysteinylglycine + glutathione [Allison 1985]; (5-L-glutamyl)-peptide + acceptor + H+ -> peptide + 5-L-glutamyl amino acid (donor binding site reacts with L- and to a lesser extent D-enantiomer) [Tate 1985]; (5-L-glutamyl)-peptide + acceptor + H+ -> peptide + 5-L-glutamyl amino acid (strict L-stereospecificity of 5-Glu-acceptor site) [Tate 1985]; glutathione + acceptor <=> cysteinylglycine + 5-L-glutamyl-acceptor (acceptor: amino acids) [Tate 1985]; glutathione + glutathione <=> L-cysteinylglycine + 5-glutamyl-glutathione (autotranspeptidation) [Tate 1985]; glutathione + H2O => L-cysteinylglycine + L-glutamate (hydrolase reaction, concurrent to (auto-)transpeptidation) [Tate 1985]; (5-L-glutamyl)-peptide + acceptor + H+ -> peptide + 5-L-glutamyl amino acid (donor: 5-L-Glu-3-sulfonic-4-nitroanilide) [Shaw 1983a]; (5-L-glutamyl)-peptide + acceptor + H+ -> peptide + 5-L-glutamyl amino acid (donor: 5-L-Glu-naphthylamide) [Shaw 1983a]; 5-L-glutamyl-3-carboxy-4-nitroanilide + glycylglycine -> 5-L-glutamyl-glycylglycine + 3-carboxy-4-nitroaniline [Shaw 1983a]; (5-L-glutamyl)-peptide + acceptor + H+ -> peptide + 5-L-glutamyl amino acid (poor substrates are beta-substituted amino acids) [Cook 1985]; 5-L-glutamyl-4-nitroanilide + L-aspartate -> 4-nitroaniline + 5-L-glutamyl-L-aspartate [Cook 1985, Cornwell 2001]; 5-L-glutamyl-4-nitroanilide + L-cysteine -> 4-nitroaniline + 5-L-glutamyl-L-cysteine [Cook 1985]; 5-L-glutamyl-4-nitroanilide + L-serine -> 4-nitroaniline + 5-L-glutamyl-L-serine [Tate 1977]; (5-L-glutamyl)-peptide + acceptor + H+ => peptide + 5-L-glutamyl amino acid (concurrent reaction: hydrolase reaction with H2O as acceptor) [Keren 1998]; (5-L-glutamyl)-peptide + acceptor + H+ => peptide + 5-L-glutamyl amino acid (acceptor specificity, overview) [Keren 1998]; (5-L-glutamyl)-peptide + acceptor + H+ => peptide + 5-L-glutamyl amino acid (donor specificity, overview) [Keren 1998]; 5-L-glutamyl-4-nitroanilide + glycylglycine -> 4-nitroaniline + 5-L-glutamylglycylglycine (product: 4-nitroaniline is cytotoxic) [Keren 1998]
Substrates and products in Rattus norvegicus: glutathione + daunomycin => L-cysteinylglycine + 5-L-glutamyl-daunomycin (detoxification of daunomycin by transpeptidation) [Keren 1998]; 5-L-glutamyl-4-nitroanilide + L-alanylglycine -> 4-nitroaniline + 5-L-glutamyl-L-alanylglycine [Cornwell 2001]; 5-L-glutamyl-4-nitroanilide + L-phenylalanine -> 4-nitroaniline + 5-L-glutamyl-L-phenylalanine [Cornwell 2001]; 5-L-glutamyl-7-amido-4-methylcoumarin + acceptor -> 7-amino-4-methylcoumarin + 5-L-glutamyl-acceptor (acceptors are amino acids and peptides, overview) [Cornwell 2001]; ester and amide derivatives of L-Glu-4-nitroanilide are no substrates, overview [Castonguay 2002]; 5-L-glutamyl-4-nitroanilide + L-methioninamide -> 4-nitroaniline + 5-L-glutamyl-L-methioninamide [Castonguay 2003]; 5-L-glutamyl-4-nitroanilide + L-methionyl(2,2,2-trifluoroethylamide) -> 4-nitroaniline + 5-L-glutamyl-L-methionyl(2,2,2-trifluoroethylamide) [Castonguay 2003]; 5-L-glutamyl-4-nitroanilide + L-methionyl(2-fluoroethylamide) -> 4-nitroaniline + 5-L-glutamyl-L-methionyl(2-fluoroethylamide) [Castonguay 2003]; 5-L-glutamyl-4-nitroanilide + L-methionyl(3,3,3-trifluoropropylamide) -> 4-nitroaniline + 5-L-glutamyl-L-methionyl(3,3,3-trifluoropropylamide) [Castonguay 2003]; 5-L-glutamyl-4-nitroanilide + L-methionylethylamide -> 4-nitroaniline + 5-L-glutamyl-L-methionylethylamide [Castonguay 2003]; 5-L-glutamyl-4-nitroanilide + L-methionylpropylamide -> 4-nitroaniline + 5-L-glutamyl-L-methionylpropylamide [Castonguay 2003]; the mechanism of the deacylation step of GGT-mediated transpeptidation using L-methionine derivatives as acceptor substrates is consistent with the observed Bronsted linear free energy relationship, pH-rate profile, and solvent kinetic isotope effects. It is proposed that in the rate-limiting step these acceptor substrates carry out a nucleophilic attack on the acyl-enzyme intermediate, with simultaneous deprotonation of the nucleophilic amino group, to form a tetrahedral intermediate. At the transition state, nucleophilic attack is more advanced than deprotonation of the amine, leading to significant development of positive charge on the nucleophilic nitrogen [Castonguay 2003]; 5-L-glutamyl-4-nitroanilide + H2O -> 4-nitroaniline + Glu (ping-pong mechanism) [Keillor 2004]; 5-L-glutamyl-4-nitroanilide + Gly-Gly -> 4-nitroaniline + 5-L-glutamyl-Gly-Gly [Lorenc-Koci 2005]; L-gamma-glutamyl-3-carboxy-4-nitroanilide + H2O -> 3-carboxy-4-nitroaniline + L-glutamate (assay at pH 8) [Kaufmann 2008]
Substrates and products in Rattus norvegicus: diclofenac-S-acyl-glutathione + Gly -> diclofenac-S-acyl-cysteinylglycine + ? [Grillo 2008]; enzyme GGT catalyzes the cleavage of the gamma-peptide bond between the glutamyl and cysteinyl residues of GSH and related molecules, either hydrolyzing the bond or ligating the free alpha-amine of an amino acid or peptide, cf. glutathione hydrolase, EC 3.4.19.13. Development of a HP-GGT probe for hyperpolarized (HP) MR measurements for dissolution dynamic nuclear polarization (DNP), a versatile method to hyperpolarize nuclear spins. It can temporarily increase the signal from NMR-active nuclei by as much as 4 or 5 orders of magnitude, which has enabled the detection of metabolic transformations in real-time with high sensitivity using NMR spectroscopy and imaging. Design and preparation of an HP molecular probe targeting GGT activity, gamma-Glu-[1-13C]Gly. gamma-Glu-[1-13C]Gly fulfills the requirements of an HP molecular probe, and the probe can monitor real-time GGT activity in vivo. Detection of enzyme bound-gamma-Glu and radiolabeled Gly from hydrolysis. Method, overview [Nishihara 2016]
Metals and ions in Rattus norvegicus: Ca2+ (slight activation) [Taniguchi 1974]; Ca2+ (activation, transpeptidase) [Taniguchi 1974]; Ca2+ (not hydrolase) [Taniguchi 1974]; Mg2+ (slight activation) [Taniguchi 1974]; Mg2+ (activation, transpeptidase) [Taniguchi 1974]; Mg2+ (not hydrolase) [Taniguchi 1974]; Mg2+ (no effect) [Ding 1981]
Activators (+) in Rattus norvegicus: Free bile acids (activation) [Bernström 1982, Tate 1985]; Maleate [Bernström 1982, Tate 1985, Tate 1977]; hippurate (stimulates hydrolase reaction, inhibits transpeptidation) [Allison 1985, Tate 1985]; Maleate (stimulates hydrolase activity) [Allison 1985]; Free bile acids (and their glycine and taurine conjugates) [Tate 1985]; L-glutamine (enhanced enzyme activity in jejunal mucosa) [Kaufmann 2008]
Inhibitors (-) in Rattus norvegicus: Ca2+ (no inhibition) [Kimm 1986]; glycine (strong) [Kimm 1986]; no inhibition by phorbol ester, polyamines, cAMP [Kimm 1986]; 5,5'-dithiobis(2-nitrobenzoate) (weak) [Taniguchi 1974]; EDTA (no inhibition) [Taniguchi 1974, Ding 1980, Ding 1981]; iodoacetamide (no inhibition) [Taniguchi 1974]; iodoacetate (no inhibition) [Taniguchi 1974]; N-ethylmaleimide (weak) [Taniguchi 1974, Tarachand 1984, Allison 1985]; p-chloromercuribenzoate (no inhibition) [Taniguchi 1974, Allison 1985]; Zn2+ (strong) [Taniguchi 1974]; glutathione (L-Glu-4-nitroanilide as substrate) [Jaken 1979]; Mg2+ (no inhibition) [Ding 1980, Ding 1981, Tarachand 1984]; p-chloromercuribenzoate (weak) [Ding 1980, Ding 1981]; Zn2+ (95% inhibition at 5 mM; reversible by EDTA; strong) [Ding 1980]; 6-diazo-5-oxo-L-norleucine (inactivation of kidney enzyme) [Horiuchi 1980]; Zn2+ (50% inhibition at 0.4 mM; reversible by EDTA) [Ding 1981]; hexobarbital [Sachdev 1983]; Phenobarbital (active site-directed, irreversible inactivation, optimal at pH 9.0, serine/borate or GSH protects, maleate protects slightly, kinetics) [Sachdev 1983]; Thiobarbituric acid (active site-directed, irreversible inactivation, optimal at pH 9.5, serine/borate or GSH protects, maleate protects slightly, kinetics) [Sachdev 1983]; 5-Iodoacetamidofluorescein [Takahashi 1982]; 6-diazo-5-oxo-L-norleucine (irreversible inactivation of pancreatic enzyme, S-methylglutathione prevents at 10 mM, maleate increases inhibition at 0.25-1 M) [Takahashi 1982]; Antiserum to rat kidney glutamyltransferase [Takahashi 1982]; L- or D-Serine/borate (reversible) [Takahashi 1982]; L-azaserine [Takahashi 1982, Allison 1985]; 5,5'-dithiobis(2-nitrobenzoate) [Tarachand 1984]; Ca2+ (weak) [Tarachand 1984]; Co2+ (weak) [Tarachand 1984]; EDTA (weak) [Tarachand 1984]; Hg2+ [Tarachand 1984]; L- or D-Serine/borate (L-serine/borate, not D-serine/borate) [Tarachand 1984]; L-serine [Tarachand 1984]; Mn2+ (weak) [Tarachand 1984]; Zn2+ [Tarachand 1984]; L- or D-Serine/borate [Bernström 1982, Tate 1985]; Phenobarbital [Bernström 1982]; Thiobarbituric acid [Bernström 1982]; 5,5'-dithiobis(2-nitrobenzoate) (no inhibition) [Allison 1985]; 5-glutamylhydrazones [Allison 1985, Tate 1985]; 5-L-glutamyl-2-(2-carboxyphenyl)hydrazine (i.e. anthglutin, strong, isolated from Penicillium oxalicum) [Allison 1985]; 6-diazo-5-oxo-L-norleucine [Allison 1985, Tate 1985, Tate 1977]; Acetazolamide Maleate [Allison 1985]; Bromocresol green [Allison 1985]; iodoacetamide (irreversible) [Allison 1985]
Inhibitors (-) in Rattus norvegicus: L- or D-Serine/borate (formation of a tetrahedral complex at the active site) [Allison 1985]; L-(alphaS,5S)-alpha-Amino-3-chloro-4,5-dihydro-5-isoxazole acetic acid [Allison 1985]; inhibition by diverse amino acids, overview [Allison 1985]; phenylhydrazides [Allison 1985]; Sulfobromophthalein derivatives [Allison 1985]; Sulfophthalein derivatives [Allison 1985]; 5-glutamylphenylhydrazides [Tate 1985]; 5-L-glutamyl-2-(2-carboxyphenyl)hydrazine (i.e. anthglutin, strong, in vivo and in vitro, p-derivative less effective) [Tate 1985]; Acetazolamide Maleate (transpeptidase, not hydrolase reaction) [Tate 1985]; Free bile acids and their glycine and taurine conjugates [Tate 1985]; hippurate (transpeptidase, not hydrolase reaction) [Tate 1985]; L-(alphaS,5S)-alpha-Amino-3-chloro-4,5-dihydro-5-isoxazole acetic acid (i.e. AT-125; strong, irreversible) [Tate 1985]; L-azaserine (irreversible inactivation) [Tate 1985, Tate 1977]; PMSF [Tate 1985]; glycine [Shaw 1983a]; 4-nitroaniline (cytotoxic, weakly mutagenic) [Keren 1998]; 5-glutamylphenylhydrazides (no inhibition and cytotoxity) [Keren 1998]; daunomycin (cytotoxic and mutagenic) [Keren 1998]; L- or D-Serine/borate (competitive) [Keren 1998]; phenylhydrazides (cytotoxic and mutagenic) [Keren 1998]; 4-aminobutyramide [Castonguay 2002]; 4-carboxybutyramide (and derivatives) [Castonguay 2002]; inhibition mechanism [Castonguay 2002]; N-acetyl-L-glutamine (poor inhibitor, competitive) [Castonguay 2002]; (2S)-2-amino-4-((3-((carboxymethyl)amino)-3-oxopropyl)sulfinyl)butanoic acid (competitive) [Lherbet 2004a]; (2S)-2-amino-4-((3-((carboxymethyl)amino)-3-oxopropyl)sulfonyl)butanoic acid [Lherbet 2004a]; (2S)-2-amino-4-((3-((carboxymethyl)amino)-3-oxopropyl)thio)butanoic acid (competitive) [Lherbet 2004a]; (2S)-2-amino-4-((4-(((carboxymethyl)amino)carbonyl)benzyl)sulfinyl)butanoic acid (competitive) [Lherbet 2004a]; L-Met (competitive) [Lherbet 2004a]; L-methionine sulfoxide (competitive) [Lherbet 2004a]; no inhibition by L-methionine sulfone [Lherbet 2004a]; 2-amino-4-(methylsulfinyl)butanoic acid (competitive) [Lherbet 2004b]; 2-amino-4-(methylthio)butanoic acid (competitive) [Lherbet 2004b]; 2-amino-4-cyanobutanoic acid [Lherbet 2004b]; 2-amino-4-phosphonobutanoic acid (competitive) [Lherbet 2004b]; 2-amino-4-sulfobutanoic acid (uncompetitive) [Lherbet 2004b]; 2-amino-4-[(3-((carboxymethyl)amino)-3-oxopropyl)sulfinyl]butanoic acid [Lherbet 2004b]; 2-aminopentanedioic acid (competitive) [Lherbet 2004b]
Inhibitors (-) in Rattus norvegicus: no inhibition: 2-amino-3-(S-methylsulfonimidoyl)propanoic acid, 2-amino-4-(methylsulfonyl)butanoic acid, 5-hydroxy-DL-lysine [Lherbet 2004b]; L-glutamine (inhibition of enzyme activity in tumor tissue) [Kaufmann 2008]; diclofenac-S-acyl-glutathione (competitive, completely reversible) [Grillo 2008]; acivicin [Nishihara 2016]
Ki in Rattus norvegicus: 1.17 mM for glutathione (carcinoma enzyme) [Jaken 1979]; 20 mM for Thiobarbituric acid [Sachdev 1983]; 30 mM for hexobarbital [Sachdev 1983]; 43 mM for Phenobarbital [Sachdev 1983]; 1.2 mM for 6-diazo-5-oxo-L-norleucine [Takahashi 1982]; 0.022 mM for L-serine (in presence of borate) [Tarachand 1984]; Ki values for diverse amino acids, overview [Allison 1985, Tate 1985]; Ki-values for derivatives of 4-acrboxybutyramide, overview [Castonguay 2002]; 12.6 mM for 4-carboxybutyramide [Castonguay 2002]; 23.2 mM for 4-aminobutyramide [Castonguay 2002]; 0.053 mM for (2S)-2-amino-4-((3-((carboxymethyl)amino)-3-oxopropyl)sulfinyl)butanoic acid [Lherbet 2004a]; 0.23 mM for (2S)-2-amino-4-((4-(((carboxymethyl)amino)carbonyl)benzyl)sulfinyl)butanoic acid [Lherbet 2004a]; 0.52 mM for (2S)-2-amino-4-((3-((carboxymethyl)amino)-3-oxopropyl)thio)butanoic acid [Lherbet 2004a]; 3.5 mM for (2S)-2-amino-4-((3-((carboxymethyl)amino)-3-oxopropyl)sulfonyl)butanoic acid [Lherbet 2004a]; 5.9 mM for L-methionine sulfoxide [Lherbet 2004a]; 26.9 mM for L-Met [Lherbet 2004a]; 0.053 mM for 2-amino-4-[(3-((carboxymethyl)amino)-3-oxopropyl)sulfinyl]butanoic acid [Lherbet 2004b]; 5.9 mM for 2-amino-4-(methylsulfinyl)butanoic acid (pH 8.0, 37°C) [Lherbet 2004b]; 11.1 mM for 2-amino-4-sulfobutanoic acid (pH 8.0, 37°C) [Lherbet 2004b]; 14.1 mM for 2-aminopentanedioic acid (pH 8.0, 37°C) [Lherbet 2004b]; 20.6 mM for 2-amino-4-cyanobutanoic acid (pH 8.0, 37°C) [Lherbet 2004b]; 26.9 mM for 2-amino-4-(methylthio)butanoic acid (pH 8.0, 37°C) [Lherbet 2004b]; 35.8 mM for 2-amino-4-phosphonobutanoic acid (pH 8.0, 37°C) [Lherbet 2004b]
KM in Rattus norvegicus: 0.21 mM for L-Glu-4-nitroanilide (with 8 mM L-Gly-Gly, kidney enzyme) [Kimm 1986]; 0.32 mM for L-Glu-4-nitroanilide (with 16 mM L-Gly-Gly , kidney enzyme) [Kimm 1986]; 4 mM for glycylglycine (with 0.8 mM L-Glu-4-nitroanilide, kidney enzyme) [Kimm 1986]; 4.35 mM for glycylglycine (with 1.6 mM L-Glu-4-nitroanilide, kidney enzyme) [Kimm 1986]; 1.1 mM for L-Glu-4-nitroanilide [Taniguchi 1974]; 0.9 mM for L-Glu-4-nitroanilide (carcinoma enzyme) [Jaken 1979]; 0.41 mM for 5-L-glutamyl-7-amido-4-methylcoumarin [Ding 1980]; kinetic study of renatured large subunit [Horiuchi 1980]; 0.39 mM for 5-L-glutamyl-7-amido-4-methylcoumarin (liver enzyme) [Ding 1981]; 0.49 mM for 5-L-glutamyl-7-amido-4-methylcoumarin (biliary tract enzyme) [Ding 1981]; 0.9 mM for L-Glu-4-nitroanilide [Takahashi 1982]; 20 mM for glycylglycine [Takahashi 1982]; 1 mM for L-Glu-4-nitroanilide [Tarachand 1984]; 7.6 mM for glycylglycine [Tarachand 1984]; kinetic study [Bernström 1982, Allison 1985, Dvorakova 1996]; Km values for several amino acids and dipeptides, overview [Allison 1985]; 0.005-0.0068 mM for L-Glu-4-nitroanilide [Allison 1985]; 0.029-0.035 mM for L-cystine (kidney enzyme) [Allison 1985]; 0.031 mM for 5-D-Glu-4-nitroanilide [Allison 1985]; 0.13-0.18 mM for L-Glu-4-nitroanilide (with L-Cys-bis-glycine, rat kidney enzyme) [Allison 1985]; 0.21-0.32 mM for L-Glu-4-nitroanilide (with L-Met-Gly, kidney enzyme) [Allison 1985]; 0.76 mM for L-Gln (rat kidney enzyme) [Allison 1985]; 1.09 mM for L-cysteinylglycine [Allison 1985]; 1.09 mM for L-cysteinylglycine (L-Cys-Gly, rat kidney enzyme) [Allison 1985]; 2.9-2.96 mM for glycylglycine (rat kidney enzyme) [Allison 1985]; 4-4.7 mM for glycylglycine (L-Met, rat kidney enzyme) [Allison 1985]; 0.005-0.0068 mM for L-Glu-4-nitroanilide (hydrolase reaction) [Tate 1985]; 0.029-0.035 mM for L-cystine (hydrolase reaction) [Tate 1985]; 0.029-0.035 mM for L-cystine (D-Glu-4-nitroanilide) [Tate 1985]; Km-values for several acceptors in diabetic and control rats, female and male, with donors L-Glu-4-nitroanilide and L-5-glutamyl-(7-amido-4-methylcoumarin) [Cornwell 2001]
kcat in Rattus norvegicus: 1250 s-1 for 4-nitroanilide [Tate 1977]

References:
[Kimm 1986] Kimm, S.W.; Kim, E.G.; Park, S.C. Partial purification and characterization of gamma-glutamyl transpeptidase from rat kidney (1986), Korean J. Biochem., 18, 135-143.
[Frielle 1982] Frielle, T.; Curthoys, N.P. Characterization of the amphipathic structure of gamma-glutamyltranspeptidase F13 (1982), Biophys. J., 37, 193-195.
[Tsuchida 1979] Tsuchida, S.; Hoshino, K.; Sato, T.; Ito, N. Purification of gamma-glutamyltransferases from rat hepatomas and hyperplastic hepatic nodules, and comparison with the enzyme from rat kidney (1979), Cancer Res., 39, 4200-4205.
[Taniguchi 1974] Taniguchi, N. Purification and some properties of gamma-glutamyl transpeptidase from azo dye-induced hepatoma (1974), J. Biochem., 75, 473-480.
[Jaken 1979] Jaken, S.; Mason, M. Purification and comparison of several catalytic parameters of the gamma-glutamyltranspeptidase of rat mammary adenocarcinoma (13762) and of normal rat mammary gland (1979), Biochim. Biophys. Acta, 568, 331-338.
[Ding 1980] Ding, J.L.; Smith, G.D.; Peters, T.J. The purification of gamma-glutamyltransferase from normal rat liver (1980), Biochem. Soc. Trans., 8, 77.
[Horiuchi 1980] Horiuchi, S.; Inoue, M.; Morino, Y. Latent active site in rat-kidney gamma-glutamyl transpeptidase. The refolding process of the large subunit and characterization of the renatured enzyme (1980), Eur. J. Biochem., 105, 93-102.
[Ding 1981] Ding, J.L.; Smith, G.D.; Peters, T.J. Purification and properties of gamma-glutamyl transferase from normal rat liver (1981), Biochim. Biophys. Acta, 657, 334-343.
[Sachdev 1983] Sachdev, G.P.; Leahy, D.S.; Chace, K.V. Phenobarbital and related compounds as novel inhibitors of gamma-glutamyltranspeptidase (1983), Biochim. Biophys. Acta, 749, 125-129.
[Takahashi 1982] Takahashi, S.; Steinman, H.M.; Ball, D. Purification and characterization of gamma-glutamyltransferase from rat pancreas (1982), Biochim. Biophys. Acta, 707, 66-73.
[Tarachand 1984] Tarachand, U. Purification and properties of gamma-glutamyl transpeptidase from rat deciduoma (1984), J. Appl. Biochem., 6, 278-288.
[Bernström 1982] Bernström, K.; Orning, L.; Hammarström, S. gamma-Glutamyl transpeptidase, a leukotriene metabolizing enzyme (1982), Methods Enzymol., 86, 38-45.
[Allison 1985] Allison, D. gamma-Glutamyl transpeptidase: kinetics and mechanism (1985), Methods Enzymol., 113, 419-437.
[Tate 1985] Tate, S.S.; Meister, A. gamma-Glutamyl transpeptidase from kidney (1985), Methods Enzymol., 113, 400-419.
[Shaw 1983a] Shaw, L.M. gamma-Glutamyltransferase. (gamma-Glutamyl)-peptide:amino acid gamma-glutamyltransferase, EC 2.3.2.2. 1. General (1983), Methods Enzym. Anal. , 3rd Ed. (Bergmeyer, H. U. , ed. ), 3, 349-352.
[Cook 1985] Cook, N.D.; Peters, T.J. Purification of gamma-glutamyltransferase by phenyl boronate affinity chromatography. Studies on the acceptor specificity of transpeptidation by rat kidney gamma-glutamyltransferase (1985), Biochim. Biophys. Acta, 828, 205-212.
[Tate 1977] Tate, S.S.; Ross, M.E. Human kidney gamma-glutamyl transpeptidase. Catalytic properties, subunit structure, and localization of the gamma-glutamyl binding site on the light subunit (1977), J. Biol. Chem., 252, 6042-6045.
[Brouillet 1994] Brouillet, A.; Darbouy, M.; Okamoto, T.; Chobert, M.N.; Lahuna, O.; Garlatti, M.; Goodspeed, D.; Laperche, Y. Functional characterization of the rat g-glutamyl transpeptidase promoter that is expressed and regulated in the liver and hepatoma cells (1994), J. Biol. Chem., 269, 14878-14884.
[Roux 1994] Roux, F.; Durieu-Trautmann, O.; Chaverot, N.; Claire, M.; Mailly, P.; Bourre, J.M.; Strosberg, A.D.; Couraud, P.O. Regulation of gamma-glutamyl transpeptidase and alkaline phosphatase activities in immortalized rat brain microvessel endothelial cells (1994), J. Cell. Physiol., 159, 101-113.
[Ingbar 1995] Ingbar, D.H.; Hepler, K.; Dowin, R.; Jacobsen, E.; Dunitz, J.M.; Nici, L.; Jamieson, J.D. gamma-Glutamyl transpeptidase is a polarized alveolar epithelial membrane protein (1995), Am. J. Physiol., 269, L261-L271.
[Dvorakova 1996] Dvorakova, L.; Krusek, J.; Stastny, F.; Lisy, V. Relationship between kinetic properties of gamma-glutamyl transpeptidase and the structure of its saccharide moiety (1996), Biochim. Biophys. Acta, 1292, 163-167.
[Keren 1998] Keren, R.; Stark, A.A. gamma-Glutamyl transpeptidase-dependent mutagenicity and cytotoxicity of gamma-glutamyl derivatives: a model for biochemical targeting of chemotherapeutic agents (1998), Environ. Mol. Mutagen., 32, 377-386.
[Cornwell 2001] Cornwell, P.D.; Watkins, J.B. Changes in the kinetic parameters of hepatic gamma-glutamyltransferase from streptozotocin-induced diabetic rats (2001), Biochim. Biophys. Acta, 1545, 184-191.
[Castonguay 2002] Castonguay, R.; Lherbet, C.; Keillor, J.W. Mapping of the active site of rat kidney gamma-glutamyl transpeptidase using activated esters and their amide derivatives (2002), Bioorg. Med. Chem., 10, 4185-4191.
[Castonguay 2003] Castonguay, R.; Lherbet, C.; Keillor, J.W. Kinetic studies of rat kidney gamma-glutamyltranspeptidase deacylation reveal a general base-catalyzed mechanism (2003), Biochemistry, 42, 11504-11513.
[Lherbet 2004a] Lherbet, C.; Gravel, C.; Keillor, J.W. Synthesis of S-alkyl L-homocysteine analogues of glutathione and their kinetic studies with gamma-glutamyl transpeptidase (2004), Bioorg. Med. Chem. Lett., 14, 3451-3455.
[Keillor 2004] Keillor, J.W.; Menard, A.; Castonguay, R.; Lherbet, C.; Rivard, C. Pre-steady-state kinetic studies of rat kidney gamma-glutamyl transpeptidase confirm its ping-pong mechanism (2004), J. Phys. Org. Chem., 17, 529-536.
[Lherbet 2004b] Lherbet, C.; Keillor, J.W. Probing the stereochemistry of the active site of gamma-glutamyl transpeptidase using sulfur derivatives of L-glutamic acid (2004), Org. Biomol. Chem., 2, 238-245.
[Lorenc-Koci 2005] Lorenc-Koci, E.; Sokolowska, M.; Kwiecien, I.; Wlodek, L. Treatment with 1,2,3,4-tetrahydroisoquinolone affects the levels of nitric oxide, S-nitrosothiols, glutathione and the enzymatic activity of gamma-glutamyl transpeptidase in the dopaminergic structures of rat brain (2005), Brain Res., 1049, 133-146.
[Mares 2005] Mares, V.; Malik, R.; Lisa, V.; Sedo, A. Up-regulation of gamma-glutamyl transpeptidase (GGT) activity in growth perturbed C6 astrocytes (2005), Brain Res. Mol. Brain Res., 136, 75-80.
[Kinlough 2005] Kinlough, C.L.; Poland, P.A.; Bruns, J.B.; Hughey, R.P. gamma-Glutamyltranspeptidase: disulfide bridges, propeptide cleavage, and activation in the endoplasmic reticulum (2005), Methods Enzymol., 401, 426-449.
[Kaiser 2006] Kaiser, M.; Mares, V.; Stastny, F.; Bubenikova-Valesova, V.; Lisa, V.; Suchomel, P.; Balcar, V.J. The influence of interleukin-1beta on gamma-glutamyl transpepidase activity in rat hippocampus (2006), Physiol. Res., 55, 461-465.
[Pandur 2007] Pandur, S.; Pankiv, S.; Johannessen, M.; Moens, U.; Huseby, N.E. Gamma-glutamyltransferase is upregulated after oxidative stress through the Ras signal transduction pathway in rat colon carcinoma cells (2007), Free Radic. Res., 41, 1376-1384.
[Kaufmann 2008] Kaufmann, Y.; Todorova, V.K.; Luo, S.; Klimberg, V.S. Glutamine affects glutathione recycling enzymes in a DMBA-induced breast cancer model (2008), Nutr. Cancer, 60, 518-525.
[Grillo 2008] Grillo, M.P.; Hua, F.; March, K.L.; Benet, L.Z.; Knutson, C.G.; Ware, J.A. Gamma-glutamyltranspeptidase-mediated degradation of diclofenac-S-acyl-glutathione in vitro and in vivo in rat (2008), Chem. Res. Toxicol., 21, 1933-1938.
[Becerra-Torres 2009] Becerra-Torres, S.L.; Rodriguez-Vazquez, M.L.; Medina-Ramirez, I.E.; Jaramillo-Juarez, F. Potassium dichromate-induced changes on urinary-specific activities of gamma-glutamyl transpeptidase and alanine aminopeptidase enzymes (2009), Drug Chem. Toxicol., 32, 21-25.
[Wainford 2008] Wainford, R.D.; Weaver, R.J.; Stewart, K.N.; Brown, P.; Hawksworth, G.M. Cisplatin nephrotoxicity is mediated by gamma glutamyltranspeptidase, not via a C-S lyase governed biotransformation pathway (2008), Toxicology, 249, 184-193.
[Nishihara 2016] Nishihara, T.; Yoshihara, H.; Nonaka, H.; Takakusagi, Y.; Hyodo, F.; Ichikawa, K.; Can, E.; Bastiaansen, J.; Takado, Y.; Comment, A.; Sando, S. Direct monitoring of gamma-glutamyl transpeptidase activity in vivo using a hyperpolarized 13C-labeled molecular probe (2016), Angew. Chem. Int. Ed. Engl., 55, 10626-10629 .